Regulon: TPP regulon
Species: Loktanella vestfoldensis SKA53
Database: RegPrecise 3
Biological process: Thiamine biosynthesis
Effector: Thiamine pyrophosphate
Regulator family: RF00059
Regulog: TPP - Rhodobacterales
Regulator type: RNA regulatory element
Size: 3 genes in 1 operons
Method: comparative genomics reconstruction; positions are relative to the first gene's start codon

Regulated operons:
- thiB-thiP-thiQ. Element: GCCCCACCTCGGGGT... at -134 (score 62.9). Genes: thiB (SKA53_12158): Thiamin ABC transporter, substrate-binding component; thiP (SKA53_12163): Thiamin ABC transporter, transmembrane component; thiQ (SKA53_12168): Thiamin ABC transporter, ATPase component / Thiamine transport ATP-binding protein thiQ.
